RHEA:30363: fumonisin B1 esterase

Enzyme classification: EC 3.1.1.87, fumonisin B1 esterase
Equation: fumonisin B1 + 2 H2O = (2S,3S,5R,10R,12S,14S,15R,16R)-2-amino-12,16-dimethylicosane-3,5,10,14,15-pentol + 2 tricarballylate + 2 H(+)
Left side:
- fumonisin B1 [fumonisin B1(3-)]: CHEBI:62554; formula C34H56NO15, charge -3; SMILES CCCC[C@@H](C)[C@@H](OC(=O)C[C@@H](CC(=O)[O-])C(=O)[O-])[C@H](C[C@@H](C)C[C@H](O)CCCC[C@@H](O)C[C@H](O)[C@H](C)[NH3+])OC(=O)C[C@@H](CC(=O)[O-])C(=O)[O-]
- 2 x H2O [water]: CHEBI:15377; formula H2O, charge 0; SMILES O
Right side:
- (2S,3S,5R,10R,12S,14S,15R,16R)-2-amino-12,16-dimethylicosane-3,5,10,14,15-pentol [(2S,3S,5R,10R,12S,14S,15R,16R)-2-amino-12,16-dimethylicosane-3,5,10,14,15-pentol(1+)]: CHEBI:62526; formula C22H48NO5, charge 1; SMILES CCCC[C@@H](C)[C@@H](O)[C@@H](O)C[C@@H](C)C[C@H](O)CCCC[C@@H](O)C[C@H](O)[C@H](C)[NH3+]
- 2 x tricarballylate: CHEBI:62517; formula C6H5O6, charge -3; SMILES O=C([O-])CC(CC(=O)[O-])C(=O)[O-]
- 2 x H(+) [hydron]: CHEBI:15378; formula H, charge 1; SMILES [H+]
Reaction SMILES (left to right): CCCC[C@@H](C)[C@@H](OC(=O)C[C@@H](CC(=O)[O-])C(=O)[O-])[C@H](C[C@@H](C)C[C@H](O)CCCC[C@@H](O)C[C@H](O)[C@H](C)[NH3+])OC(=O)C[C@@H](CC(=O)[O-])C(=O)[O-].[H]O[H].[H]O[H]>>CCCC[C@@H](C)[C@@H](O)[C@@H](O)C[C@@H](C)C[C@H](O)CCCC[C@@H](O)C[C@H](O)[C@H](C)[NH3+].O=C([O-])CC(CC(=O)[O-])C(=O)[O-].O=C([O-])CC(CC(=O)[O-])C(=O)[O-].[H+].[H+]
Status: approved, chemically balanced.
Cross-references: MetaCyc RXN-12265; KEGG R09674

Enzymes curated in Swiss-Prot (1 proteins, 1 organisms):
- Sphingopyxis macrogoltabida (Sphingomonas macrogoltabidus): fumD, Fumonisin B1 esterase (D2D3B6; experimental; PMID:19922747)

Literature: PMID:19922747
